CPD-19854 (cpd36642) in ModelSEED biochemistry

formula C3H2O2R2, charge 0; SMILES *[C@@H]1OC(=O)[C@@H]1*

Synonyms: a cis-3-alkyl-4-alkyloxetan-2-one

MetaCyc CPD-19854; ChEBI 138483

Formed in:
- ATP + 2-Alkyl-3-hydroxy-fatty-acids <=> PPi + AMP + CPD-19854 (rxn46548)
Consumed in:
- CPD-19854 <=> CO2 + Non-branched-alkenes (rxn44209)